Causal activity model. Organism: Homo sapiens.

1. stalled ribosome sensor activity, enabled by ZNF598 [direct assay: PMID 30293783]
   occurs in: cytosolic ribosome [PMID 30293783]
   part of: rescue of stalled cytosolic ribosome [PMID 30293783]
   directly positively regulates (+) step 2 (ZNF598 ubiquitin protein ligase activity) [direct assay: PMID 30293783]
2. ubiquitin protein ligase activity, enabled by ZNF598 [direct assay: PMID 36302773]
   input: RPS20 [PMID 36302773]
   occurs in: cytosolic ribosome [PMID 30293783]
   part of: protein K63-linked ubiquitination (part of rescue of stalled cytosolic ribosome) [PMID 36302773]
   provides input for step 3 (ASCC2 K63-linked polyubiquitin modification-dependent protein binding) [direct assay: PMID 36302773]
3. K63-linked polyubiquitin modification-dependent protein binding, enabled by ASCC2 [direct assay: PMID 36302773]
   input: RPS20 [PMID 36302773]
   occurs in: cytosolic ribosome [PMID 36302773]
   part of: ribosome disassembly (part of rescue of stalled cytosolic ribosome) [PMID 36302773]
   directly positively regulates (+) step 4 (ASCC3 ATP hydrolysis activity) [direct assay: PMID 36302773]
4. ATP hydrolysis activity, enabled by ASCC3 [direct assay: PMID 36302773]
   occurs in: cytosolic ribosome [PMID 36302773]
   part of: ribosome disassembly (part of rescue of stalled cytosolic ribosome) [PMID 36302773]

Gene products: ASCC2, ASCC3, RPS20, ZNF598

Model: Activation of the ribosome quality control by ZNF598 in response to ribosome collisions, leading to ubiquitination of RPS20/us10 and ribosome dissociation by the RQT complex, composed of ASCC2 and ASCC3 (Human)